Organism: Homo sapiens
Source: UbiBrowser, known E3 ligase substrates

Substrates (2):
- IRS2 (insulin receptor substrate 2): PMID 32554797
- PNN (pinin, desmosome associated protein): PMID 32203416

E3 family: Other
E3 ubiquitin ligase: APC/C
